Network representation of p53, NFKB and cell cycle interactions
Elucidation of functional consequences of signalling pathway interactions. Adaoha EC Ihekwaba, et al. BMC Bioinformatics. 2009;10:370-370. PMC2778660, Figure 6

Network representation of p53, NF-κB and cell cycle interactions. (A) Network topology of the combined networks of the p53 (red), NF-κB (yellow) and the cell cycle {CDN1B_HUMAN (orange), CCND1_HUMAN (magenta), RB_HUMAN (green), E2F1_HUMAN (blue)}. Connector nodes linking cell cycle proteins to either NF-κB or p53; or to both have been denoted according to the colour of the cell cycle protein counterpart. For example, since E2F1_HUMAN is denoted in blue, connector proteins linking it to the p53 or NF-κB, or to both will be highlighted in blue (B) Condensed view of the p53 and NF-κB networks, and their connections with cell cycle proteins. The connectors have been labelled according to (A).
